Pathway figure: P38G in Cancer: From review to outlook
Paper: The Role of p38γ in Cancer: From review to outlook. Wentao Xu, et al. Int J Biol Sci. 2021;17(14):4036-4046. PMC8495394, F1
Candidate Homo sapiens genes, from OCR of the figure and alias matching: CCNE1, REST, NDUFA13

Caption: p38γ participates in the biological process of various cancers by regulating the cell cycle process. (1) p38γ/p-Rb/Cyclin (E1/A) pathway could encourage tumorigenesis and proliferation of hepatocellular carcinoma by promoting G0-G1 phase transition; (2) p38γ/p-Rb/Cyclin (E1/A) pathway could promote the transition of the cell cycle from G1 to S phase, and is affiliated to tumorigenesis, proliferation, and motility of pancreatic ductal carcinoma; (3) p38γ/p-Rb/Cyclin (E1/A) pathway could promote the transition of the cell cycle from G1 to S phase, connected with tumorigenesis, proliferation, and invasion of osteosarcoma; (4) As a downstream target of transcription factor REST, p38γ can be restrained by REST and may promote the transition of G1-S phase, resulting in the proliferation and migration of glioblastoma; (5) p38γ causes G2-M phase arrest and maintains breast cancer cell survival under conditions of DNA damage; (6) p38γ/p-Rb/Cyclin (E1/A) pathway may play a crucial part in the proliferation, development and migration of human renal cell carcinoma cells; (7) p38γ/p-Rb/Cyclin (E1/A) pathway may play a vital role in the proliferation, development and invasion of human colorectal cancer cells; (8) Hyaluronan-dependent p38α/β activation induces GO-G1 phase arrest, leading to growth inhibition of breast cancer; (9) Blocking G1-S phase conduction by p38α also inhibits the tumorigenesis of breast cancer; (10) p38α blocks G2-M phase transmission and weakens the tumorigenesis of colorectal cancer.
